Organism: Coccidioides posadasii (strain C735) (Valley fever fungus)

Sub-pathway: L-methionine from S-methyl-5-thio-alpha-D-ribose 1-phosphate
Step 1 of 6: Methylthioribose-1-phosphate isomerase, gene MRI1, UniProt C5PBM5, EC 5.3.1.23
  5-(methylsulfanyl)-alpha-D-ribose 1-phosphate = 5-(methylsulfanyl)-D-ribulose 1-phosphate [RHEA:19989]
  Location: Cytoplasm. Nucleus
  Evidence for the pathway: by sequence model
Step 2 of 6: Methylthioribulose-1-phosphate dehydratase, gene MDE1, UniProt C5PIC1, EC 4.2.1.109
  5-(methylsulfanyl)-D-ribulose 1-phosphate = 5-methylsulfanyl-2,3-dioxopentyl phosphate + H2O [RHEA:15549]
  Cofactors: Zn(2+)
  Location: Cytoplasm
  Evidence for the pathway: by sequence model

Pathway: L-methionine biosynthesis via salvage pathway (amino-acid biosynthesis) in Coccidioides posadasii (strain C735) (Valley fever fungus).
